# SphR regulon

Organism: Cyanothece sp. PCC 7425
Source: RegPrecise 3
Regulator type: Transcription factor
Regulation mode: repressor (activator)
Size: 5 genes in 5 operons
Method: comparative genomics reconstruction; positions are relative to the first gene's start codon

Regulated operons:
- Cyan7425_0207. Site: TTTAACGA-(3)-CTTTAGCA-(3)-GATTACCT at -81 (score 7.8). Genes: Cyan7425_0207: Transcription regulator, Fnr-Crp family.
- phoA1. Site: ATTAATCA-(3)-GTTTACCT-(3)-CATAAATC at -146 (score 9). Genes: phoA1 (Cyan7425_4261): Alkaline phosphatase.
- pstS. Site: ATTAATCT-(3)-CTTAATCT-(3)-CTTTATCC at -80 (score 10.1). Genes: pstS (Cyan7425_0664): Phosphate ABC transporter, substrate-binding protein.
- SYNPCC7002_A2263. Site: ATTATCAT-(3)-TATTACCT-(3)-CCTTACCC at -102 (score 7.5). Genes: SYNPCC7002_A2263 (Cyan7425_4387): Conserved hypothetical protein.
- ppk. Site: GTTATCCC-(3)-GTTAATTT-(3)-ATTAAATC at -238 (score 8.4). Genes: ppk (Cyan7425_1977): Polyphosphate kinase (EC 2.7.4.1).

Biological process: Phosphate metabolism
Effector: Inorganic phosphate
Regulator family: OmpR
Regulator locus tag: Cyan7425_0392
Regulog: SphR - Cyanobacteria
